MNXR150162: hexadecenoyl-[acyl-carrier protein] hydrolase

Reaction: (9Z)-hexadecenoate (MNXM1107900) + Acyl-carrier protein (MNXM740694) = palmitoleoyl-[acyl-carrier protein] (MNXM997) + H2O (WATER)
Not balanced or not checked.
EC numbers: 3.1.2.14 (oleoyl-[acyl-carrier-protein] hydrolase)

The same reaction in each source database:
- KEGG R08162 (hexadecenoyl-[acyl-carrier protein] hydrolase): Hexadecenoyl-[acyl-carrier protein] + H2O <=> Acyl-carrier protein + (9Z)-Hexadecenoic acid
